Organism: Mus musculus

Receptors in cell-cell communication lists:
- [this ligand]: listed by CellChatDB v2, ConnectomeDB2025; PCDH signalling; cell-cell contact; PMID 35253643, 32694982, 25171406

Ligand: Pcdhb20